Glycerol degradation via glycerol kinase pathway in Pseudomonas tolaasii

Class: Polyol metabolism

Sub-pathway: sn-glycerol 3-phosphate from glycerol
Step 1 of 1: Glycerol kinase, gene glpK, UniProt O87924, EC 2.7.1.30
  glycerol + ATP = sn-glycerol 3-phosphate + ADP + H(+) [RHEA:21644]
  Regulation: Inhibited by fructose 1,6-bisphosphate (FBP).
  Evidence for the pathway: by sequence model
